8-dibenzothiophen-4-yl-2-morpholin-4-yl-chromen-4-one
Homo sapiens, Comparative Toxicogenomics Database, MeSH C499693

8-dibenzothiophen-4-yl-2-morpholin-4-yl-chromen-4-one results in decreased activity of protein:
- MTOR, PIK3CA (PMID 16302822)

Interactions in context:
- 8-dibenzothiophen-4-yl-2-morpholin-4-yl-chromen-4-one inhibits the reaction [Cisplatin results in increased phosphorylation of EIF2S1 protein] (PMID 26338418)
- 8-dibenzothiophen-4-yl-2-morpholin-4-yl-chromen-4-one inhibits the reaction [ERCC5 gene SNP results in decreased susceptibility to Cisplatin] (PMID 26338418)
- 8-dibenzothiophen-4-yl-2-morpholin-4-yl-chromen-4-one inhibits the reaction [[ERCC5 gene SNP results in decreased susceptibility to Cisplatin] which results in increased expression of ERCC5 protein] (PMID 26338418, 26338418)
